C1b-C2a:C6a-*:C1d-C2c; C1d-C2c:O1a-*:C1a+C1b+C1b-C1a+C1b+C2a
KEGG reaction class RC00453 (atom-type changes at the reaction centre, the different atoms and the matched atoms)

Substrate-product pairs:
Isopentenyl diphosphate / (R)-5-Diphosphomevalonate
(R)-5-Phosphomevalonate / Isopentenyl phosphate

Reactions:
ATP + (R)-5-Diphosphomevalonate <=> ADP + Orthophosphate + Isopentenyl diphosphate + CO2 (R01121)
(R)-5-Phosphomevalonate + ATP <=> Isopentenyl phosphate + ADP + Orthophosphate + CO2 (R10561)

Pathways:
Terpenoid backbone biosynthesis (rn00900)
Metabolic pathways (rn01100)
Biosynthesis of secondary metabolites (rn01110)

Orthologs:
diphosphomevalonate decarboxylase [EC:4.1.1.33] (K01597)
phosphomevalonate decarboxylase [EC:4.1.1.99] (K17942)
